SBML model, repository sybila/biodivine-boolean-models: Processing of Spz Network from the Drosophila Signaling Pathway

Publication: PMID 23868318

A limited number of signalling pathways are involved in the specification of cell fate during the development of all animals. Several of these pathways were originally identified in Drosophila. To clarify their roles, and possible cross-talk, we have built a logical model for the nine key signalling pathways recurrently used in metazoan development. In each case, we considered the associated ligands, receptors, signal transducers, modulators, and transcription factors reported in the literature. Implemented using the logical modelling software GINsim, the resulting models qualitatively recapitulate the main characteristics of each pathway, in wild type as well as in various mutant situations (e.g. loss-of-function or gain-of-function). These models constitute pluggable modules that can be used to assemble comprehensive models of complex developmental processes. Moreover, these models of Drosophila pathways could serve as scaffolds for more complicated models of orthologous mammalian pathways. Comprehensive model annotations and GINsim files are provided for each of the nine considered pathways.

Compartments: extracellular; cytosol

Species
- Fungi: symbol S_9; in extracellular; fixed. Eukaryotic organism
- GramP_Bact: symbol S_11; in extracellular; fixed. Gram positive bacteria
- Pipe: symbol S_14; in extracellular; fixed. Heparan sulfate 2-O-sulfotransferase pipe UniProt ID: Q86BJ3
- GramN_Bact: symbol S_15; in extracellular; fixed. Gram negative bacteria
- DV_patterning: symbol S_22; in extracellular; fixed. This is an input node [1].
- Nec: symbol S_23; in extracellular; fixed. necrotic (Nec) gene codes for the serine protease inhibitor (Serpin) SPN43Ac UniProt ID: Q6V6F8 Gene Name: nec
- GNBP1: symbol S_1; in cytosol; initial 0; levels 0-1. GNBP Glucan Recognition Protein 1 UniProt ID: B4PJ04 Gene Name: GNBP1 Gene ID: 4
- Psh: symbol S_2; in cytosol; initial 0; levels 0-1. protease PSH (Persephone) UniProt ID: Q9VWU1 Gene Name: psh Gene ID: 32832
- Spz: symbol S_3; in cytosol; initial 0; levels 0-1. Protein spaetzle of the Toll pathway ligand UniProt ID: P48607
- Spirit: symbol S_4; in cytosol; initial 0; levels 0-1. serine protease inhibitor response integrator UniProt ID: E6ZCQ9 Gene Name: Spirit Gene ID: 31797
- Viru_Fact: symbol S_5; in cytosol; initial 0; levels 0-1. Virulence Factor
- PGRP_SD: symbol S_6; in cytosol; initial 0; levels 0-1. Peptidoglycan-recognition protein SD UniProt ID: Q9VS97
- Snk: symbol S_7; in cytosol; initial 0; levels 0-1. Serine protease Snake UniProt ID: P05049 Gene Name: Snk
- GNBP3: symbol S_8; in cytosol; initial 0; levels 0-1. Gram-negative bacteria-binding protein 3 UniProt ID: Q9NHA8
- Grass: symbol S_10; in cytosol; initial 0; levels 0-1. Grass (Gram-positive specific serine protease) UniProt ID: Q9VB68 Gene Name: Grass
- DAP: symbol S_12; in cytosol; initial 0; levels 0-1. Diaminopimelic acid
- PGRP_SA: symbol S_13; in cytosol; initial 0; levels 0-1. Peptidoglycan-recognition protein SA UniProt ID: Q9VYX7
- Easter: symbol S_16; in cytosol; initial 0; levels 0-1. Serine protease easter UniProt ID: P13582 Gene Name: Ea
- ModSP: symbol S_17; in cytosol; initial 0; levels 0-1. modular serine protease (modSP) UniProt ID: Q9VER6 Gene Name: mod SP Gene ID: 42032
- Ndl: symbol S_18; in cytosol; initial 0; levels 0-1. Serine protease nudel UniProt ID: P98159
- SPE: symbol S_19; in cytosol; initial 0; levels 0-1. Spatzle-processing enzyme (SPE) UniProt ID: Q9VCJ8
- Gd: symbol S_20; in cytosol; initial 0; levels 0-1. Serine Protease Gd (gastrulation defective) UniProt ID: O62589 Gene Name: gd
- Spd: symbol S_21; in cytosol; initial 0; levels 0-1. Serine Protease Spheriod UniProt ID: Q04LF4
- Sphinx: symbol S_24; in cytosol; initial 0; levels 0-1. Serine protease Sphinx 1 UniProt ID: Q8IQ79

Logical rules
- GNBP1: level 1 if S_11 = 1; otherwise 0
   inputs: GramP_Bact (activates)
   GramP_Bact positively regulates GNBP1 [1]
- Psh: level 1 if S_5 = 1 and not (S_23 = 1); otherwise 0
   inputs: Viru_Fact (activates), Nec (inhibits)
   Viru_fact positively regulates Psh [1, 2, 3, 4]. Nec inhibits Psh [1, 5].
- Spz: level 1 if S_19 = 1; otherwise 0
   inputs: SPE (activates)
   SPE positively regulates Spz [1, 2, 3, 4].
- Spirit: level 1 if S_10 = 1; otherwise 0
   inputs: Grass (activates)
   Grass positively regulates Spirit [1, 2]
- Viru_Fact: level 1 if S_9 = 1 or S_11 = 1; otherwise 0
   inputs: GramP_Bact (activates), Fungi (activates)
   Fungi activates Viru_Fact [1]. GramP_Bact activates Viru_Fact [1].
- PGRP_SD: level 1 if S_12 = 1; otherwise 0
   inputs: DAP (activates)
   DAP activates PGRP_SD [1, 2].
- Snk: level 1 if S_20 = 1; otherwise 0
   inputs: Gd (activates)
   GD positively regulates Snk [1, 2, 3, 4].
- GNBP3: level 1 if S_9 = 1; otherwise 0
   inputs: Fungi (activates)
   Fungi activates GNBP3 [1]
- Grass: level 1 if S_17 = 1; otherwise 0
   inputs: ModSP (activates)
   ModSP positively regulates Grass [1]
- DAP: level 1 if S_15 = 1; otherwise 0
   inputs: GramN_Bact (activates)
   GramN_Bact negatively regulates Dap [1]
- PGRP_SA: level 1 if S_11 = 1; otherwise 0
   inputs: GramP_Bact (activates)
   GramP_Bact activates PGRP_SA [1, 2, 3].
- Easter: level 1 if S_7 = 1 and S_14 = 1; otherwise 0
   inputs: Pipe (activates), Snk (activates)
   Pipe in conjunction with Snk positively regulates Easter [1, 2, 3, 4]
- ModSP: level 1 if S_6 = 1 or S_8 = 1 or S_1 = 1 or S_13 = 1; otherwise 0
   inputs: PGRP_SA (activates), GNBP3 (activates), PGRP_SD (activates), GNBP1 (activates)
   PGRP_SD positively regulates ModSP [1]. PGRP_SA positively regulates ModSP [1, 2]. GNBP1 positively regulates ModSP [1, 2]. GNBP3 positively regulates ModSP [1, 2].
- Ndl: level 1 if S_22 = 1; otherwise 0
   inputs: DV_patterning (activates)
   DV_patterning activates Ndl [1]
- SPE: level 1 if S_4 = 1 or S_21 = 1 or S_24 = 1 or S_16 = 1 or S_2 = 1; otherwise 0
   inputs: Psh (activates), Sphinx (activates), Easter (activates), Spirit (activates), Spd (activates)
   Easter positively regulates SPE [1]. Psh positively regulates SPE [1]. Spd positively regulates SPE [1]. Sphinx positively regulates SPE [1]. Spirit positively regulates SPE [1]
- Gd: level 1 if S_18 = 1; otherwise 0
   inputs: Ndl (activates)
   Ndl positively regulates Gd [1, 2, 3].
- Spd: level 1 if S_10 = 1; otherwise 0
   inputs: Grass (activates)
   Grass positively regulates Spd [1, 2, 3].
- Sphinx: level 1 if S_10 = 1; otherwise 0
   inputs: Grass (activates)
   Grass positively regulates Sphinx [1]